MetaCore analysis of altered signaling pathways in OSCC samples
Enhanced Interferon Signaling Pathway in Oral Cancer Revealed by Quantitative Proteome Analysis of Microdissected Specimens  Using 16O/18O Labeling and Integrated  Two-dimensional LC-ESI-MALDI Tandem MS. Lang-Ming Chi, et al. Mol Cell Proteomics. 2009 Jul;8(7):1453-1474. PMC2709179, F6

MetaCore analysis of altered signaling pathways in OSCC samples. A, the cytoskeleton remodeling-keratin filaments pathway. B, the type I IFN signaling pathway. Bars labeled in red and blue denote up- and down-regulated target proteins, respectively. Numbers on the bar indicate the experiment in which the target was quantified. 1, 16N1/18T1; 2, 16N3/18T3; 3, 16T1/18N1; 4, 16T2/18N2; 5, 16T3/18N3. JNK, c-Jun NH2-terminal kinase; MAPK, mitogen-activated protein kinase; IFNAR, IFN-alpha/beta receptor. Interaction mechanism is marked with a symbol in the hexagon in the middle of the interaction arrow. CF, complex formation; Cm, covalent modifications; Tr, transcription regulation; B, binding; +P, phosphorylation; −P, dephosphorylation; Tn, transport; CS, complex subunit.
